Reaction class: C1a-C1b:*-O1a:C1b-C1b
KEGG reaction class RC00797 (atom-type changes at the reaction centre, the different atoms and the matched atoms)

## Substrate-product pairs
  Linoleoyl-CoA / 18-Hydroxylinoleoyl-CoA
  9,10,18-Trihydroxystearate / 9,10-Dihydroxystearate
  Docosanoic acid / 22-Hydroxydocosanoate
  Hexadecanoic acid / 16-Hydroxypalmitate
  Arachidonate / 20-HETE
  Valproic acid / 5-Hydroxyvalproic acid
  1-Octanol / Octane
  20-Hydroxyleukotriene E4 / Leukotriene E4
  Albendazole / Hydroxyalbendazole
  1-Butanol / Butane
  9,10-Epoxystearate / 9,10-Epoxy-18-hydroxystearate
  (-)-Jasmonic acid / trans-12-Hydroxyjasmonic acid
  (9Z)-Octadecenoic acid / 18-Hydroxyoleate
  Oleoyl-CoA / 18-Hydroxyoleoyl-CoA
  (4Z,7Z,10Z,13Z,16Z,19Z)-Docosahexaenoic acid / 22-Hydroxydocosahexaenoate
  Leukotriene B4 / 20-OH-Leukotriene B4
  Jasmonoyl-L-amino acid / 12-Hydroxyjasmonoyl-L-amino acid

## Reactions
  Linoleoyl-CoA + [Reduced NADPH---hemoprotein reductase] + Oxygen <=> 18-Hydroxylinoleoyl-CoA + [Oxidized NADPH---hemoprotein reductase] + H2O (R11000)
  9,10-Dihydroxystearate + NADPH + Oxygen + H+ <=> 9,10,18-Trihydroxystearate + NADP+ + H2O (R09461)
  Docosanoic acid + NADPH + Oxygen + H+ <=> 22-Hydroxydocosanoate + NADP+ + H2O (R09454)
  Hexadecanoic acid + [Reduced NADPH---hemoprotein reductase] + Oxygen <=> 16-Hydroxypalmitate + [Oxidized NADPH---hemoprotein reductase] + H2O (R09451)
  Arachidonate + [Reduced NADPH---hemoprotein reductase] + Oxygen <=> 20-HETE + [Oxidized NADPH---hemoprotein reductase] + H2O (R07041)
  Valproic acid + NADPH + H+ + Oxygen <=> 5-Hydroxyvalproic acid + NADP+ + H2O (R08326)
  Octane + 2 Reduced rubredoxin + Oxygen + 2 H+ <=> 1-Octanol + 2 Oxidized rubredoxin + H2O (R02879)
  Leukotriene E4 + Oxygen + NADPH + H+ <=> 20-Hydroxyleukotriene E4 + NADP+ + H2O (R04256)
  Albendazole + [Reduced NADPH---hemoprotein reductase] + Oxygen <=> Hydroxyalbendazole + [Oxidized NADPH---hemoprotein reductase] + H2O (R12070)
  Butane + NADH + H+ + Oxygen <=> 1-Butanol + NAD+ + H2O (R11448)
  9,10-Epoxystearate + NADPH + Oxygen + H+ <=> 9,10-Epoxy-18-hydroxystearate + NADP+ + H2O (R09453)
  (-)-Jasmonic acid + NADPH + H+ + Oxygen <=> trans-12-Hydroxyjasmonic acid + NADP+ + H2O (R11446)
  (9Z)-Octadecenoic acid + [Reduced NADPH---hemoprotein reductase] + Oxygen <=> 18-Hydroxyoleate + [Oxidized NADPH---hemoprotein reductase] + H2O (R09452)
  Oleoyl-CoA + [Reduced NADPH---hemoprotein reductase] + Oxygen <=> 18-Hydroxyoleoyl-CoA + [Oxidized NADPH---hemoprotein reductase] + H2O (R10999)
  (4Z,7Z,10Z,13Z,16Z,19Z)-Docosahexaenoic acid + [Reduced NADPH---hemoprotein reductase] + Oxygen <=> 22-Hydroxydocosahexaenoate + [Oxidized NADPH---hemoprotein reductase] + H2O (R10795)
  Leukotriene B4 + [Reduced NADPH---hemoprotein reductase] + Oxygen <=> 20-OH-Leukotriene B4 + [Oxidized NADPH---hemoprotein reductase] + H2O (R03866)
  Jasmonoyl-L-amino acid + [Reduced NADPH---hemoprotein reductase] + Oxygen <=> 12-Hydroxyjasmonoyl-L-amino acid + [Oxidized NADPH---hemoprotein reductase] + H2O (R11806)

## Pathways
  Cutin, suberine and wax biosynthesis (rn00073)
  Arachidonic acid metabolism (rn00590)
  Butanoate metabolism (rn00650)
  Metabolic pathways (rn01100)
  Microbial metabolism in diverse environments (rn01120)
  Degradation of aromatic compounds (rn01220)

## Orthologs
  long-chain fatty acid omega-monooxygenase [EC:1.14.14.80] (K07422)
  long-chain fatty acid omega-monooxygenase [EC:1.14.14.80] (K07425)
  fatty acid omega-hydroxylase [EC:1.14.-.-] (K13407)
  fatty acid omega-hydroxylase [EC:1.14.-.-] (K15398)
  long-chain fatty acid omega-monooxygenase [EC:1.14.14.80] (K15401)
  fatty acid omega-hydroxylase [EC:1.14.-.-] (K15402)
  cytochrome P450 family 2 subfamily A6 [EC:1.14.14.-] (K17683)
  cytochrome P450 family 2 subfamily B6 [EC:1.14.14.-] (K17709)
  cytochrome P450 family 2 subfamily C9 [EC:1.14.14.51 1.14.14.52 1.14.14.53 1.14.14.-] (K17719)
  phylloquinone omega-hydroxylase / docosahexaenoic acid omega-hydroxylase / leukotriene-B4 20-monooxygenase [EC:1.14.14.78 1.14.14.79 1.14.14.94] (K17726)
  long-chain fatty acid omega-monooxygenase [EC:1.14.14.80] (K20495)
  fatty acid omega-hydroxylase [EC:1.14.-.-] (K20769)
  butane monooxygenase alpha subunit [EC:1.14.13.230] (K21317)
  butane monooxygenase beta subunit [EC:1.14.13.230] (K21318)
  butane monooxygenase gamma subunit [EC:1.14.13.230] (K21319)
  butane monooxygenase reductase (K21320)
  butane monooxygenase regulatory protein (K21321)
  butane monooxygenase hypothetical assembly protein (K21322)
